# PE36_10153 regulon

Organism: Moritella sp. PE36
Source: RegPrecise 3
Regulator type: Transcription factor
Size: 1 genes in 1 operons
Method: comparative genomics reconstruction; positions are relative to the first gene's start codon

Regulated operons:
Operon PF00892
  Site: AACTGTACTCT-(19)-ATCTGTTTATT at -217 (score 7.8)
  PF00892 (PE36_10148): Permease of the drug/metabolite transporter (DMT) superfamily

Biological process: Metabolite transport
Regulator family: GntR/MocR
Regulator locus tag: PE36_10153
Regulog: PE36_10153 - Psychromonadaceae/Aeromonadales
